PALM3: innate immunity interactions
Curated in InnateDB. Organism: Homo sapiens.

SIGIRR interacts with PALM3 (physical association). two hybrid, PMID 21187075; anti tag coimmunoprecipitation, epithelial cell, embryonic kidney cell line, PMID 21187075